Organism: Mus musculus
Source: miRTarBase
Content: experimentally tested microRNA to target interactions; genes are those of the organism named

Repressed targets with strong evidence (1):
- Myd88 (myeloid differentiation primary response gene 88): Luciferase reporter assay, Microarray, Northern blot, qRT-PCR, Western blot (site UCUGCAUAUGUGUGUUUCCUUUG); Luciferase reporter assay, Microarray, Northern blot, qRT-PCR, Western blot; PMID 24557880, 33224746

Weak evidence from HITS-CLIP, PMID 19536157 (2):
Steap2, Zzz3

Weak evidence from HITS-CLIP, PMID 21258322 (3):
- Armc2 (armadillo repeat containing 2)
- Atp6v1e2 (ATPase, H+ transporting, lysosomal V1 subunit E2)
- Egln2 (egl-9 family hypoxia-inducible factor 2)

Weak evidence from HITS-CLIP, PMID 23142080 (5):
Slc38a9, Dlgap1, EU599041, Dtna, Rab2b

Weak evidence from HITS-CLIP, PMID 23597149 (2):
Atp5mc3, Mterf4

Weak evidence from HITS-CLIP, PMID 25083871 (5):
Cdc14a Hecw1 Tmem178b Ybey Zfp26

microRNA: mmu-miR-489-3p
